Subunit: ABCC6
Organism: Homo sapiens

Complexes listed under this subunit:
1. ABCC6 x2 [PDB; PDB:6bzr]